Candidate Homo sapiens genes, from OCR of the figure and alias matching: GRB2, MTOR, RPS6, PTEN, TSC1
Candidate Mus musculus genes, from OCR of the figure and alias matching: Grb2, ras, Mtor, Rps6, Pten, Tsc1

Caption: A. Domains of IGF-1. The N-terminus includes a signal peptide directing secretion. This is followed by the mature IGF-1 peptide, and a C-terminal extension celled the E-peptide. In the Igfla isoform, the E-peptide can undergo N-glycosylation. B. Signaling cascade of IGF-1. IGF-1 is normally sequestered by IGFBPs in the ECM. Upon release, it can bind to and activate the IGF-IR, which is a tyrosine kinase. The two arms of the pathways include the ras/raf/MEK/ERK pathway that can amplify satellite cell proliferation, and the Pl3K/Akt/mTOR pathway that increases protein translation. Figure was generated in BioRender.
Paper: Actions and interactions of IGF-I and MMPs during muscle regeneration. Hui Jean Kok, et al. Semin Cell Dev Biol. ;119:11-22. PMC9128303, F1
Pathway figure: IGF-I structure and activity
